Pyrazole
KEGG compound C00481
Also called: 1,2-Diazole

Properties:
* Formula: C3H4N2
* Exact mass: 68.0374
* Mol weight: 68.08

Reactions:
* L-Serine + Pyrazole <=> 3-(Pyrazol-1-yl)-L-alanine + H2O (R02378, EC 4.2.1.50)
* O-Acetyl-L-serine + Pyrazole <=> 3-(Pyrazol-1-yl)-L-alanine + Acetate (R03134, EC 2.5.1.51)

Cross-references:
* CAS: 288-13-1
* PubChem: 3764
* ChEBI: 17241
* PDB-CCD: PZO[PDBj]
* J-GLOBAL: J5.452F
